Ortholog: kelch-like protein 38
KEGG ortholog K13959
Symbol: KLHL38

[Functional classification]
KEGG Orthology (KO) > Brite Hierarchies > Protein families: genetic information processing > Ubiquitin system
Ubiquitin system > Ubiquitin ligases (E3) > Multi subunit type E3 > Cul3 complex > Adoptor and target recognizing subunit (BTB)

[Genes in model organisms]
Homo sapiens (human): KLHL38
Mus musculus (house mouse): Klhl38
Rattus norvegicus (rat): Klhl38
Danio rerio (zebrafish): klhl38a, klhl38b

[References]
Dhanoa BS et al. Update on the Kelch-like (KLHL) gene family. Hum Genomics 7:13 (2013) doi:10.1186/1479-7364-7-13
